Possible Homo sapiens genes, matched automatically to the figure's text: CXCR2, MIF, ACKR3, CD44, CD74, AR, NLRP3, SOD1, RPS13, IL1B
Possible Mus musculus genes, matched automatically to the figure's text: Cxcr2, Mif, Ackr3, Cd44, Cd74, Ar, Nlrp3, Sod1, Rps13, Il1b

Caption: MIF-induced signaling pathways (Created with BioRender.com). MIF mediates its biological activities either via membrane receptors (left panel) or through intracellular binding partners (right panel). Extrinsic pathway MIF binds to its membrane receptor CD74 or/and atypical chemokine receptor 3 (ACKR3), which initiates a phosphorylation signal through activation of the mitogen-activated protein kinase (MAPK) and the phosphoinositide 3-kinase (PI3K) pathway. The downstream effects of MIF increase cellular survival and proliferation through the inhibition of p53. The intracellular domain (ICD) of CD74 could enter into nucleus and signal through nuclear factor-κB (NF-κB). The interaction of MIF-CXCR2/4 induces cell migration. Intrinsic pathway Depending on the oxidative environment, cytosolic MIF interacts with thioredoxin-1, resulting in internalization of MIF. Intracellular MIF binds to superoxide dismutase 1 (SOD1) and inhibits the accumulation of misfolded SOD1, protecting from motoneuron damage. Under ischemic or excitotoxic stress, apoptosis-inducing factor (AIF) binds to MIF and guides MIF into the nucleus. Nuclear MIF works as a nuclease and causes DNA damage, leading to cell death. Intracellular MIF interacts with C-Jun activation domain-binding protein-1 (JAB1), inhibiting JAB1-induced transcription of AP-1 and degradation of cyclin-dependent kinase inhibitor 1B (p27Kip1), resulting in cell cycle arrest. Upon damage or infection, intracellular MIF interacts with nitrogen permease regulator-like 3 (NLRP3) and facilitates the interaction between NLRP3 and vimentin, resulting in IL1β release. MIF has been identified as the first endogenous inhibitor of HTRA1, which prevents the inhibition of astrocyte migration. Gremlin-1 also binds to MIF with high affinity, which results in MIF-dependent inflammation and cell differentiation
Paper: Macrophage migration inhibitory factor family proteins are multitasking cytokines in tissue injury. Shanshan Song, et al. Cell Mol Life Sci. 2022;79(2):105. PMC8799543, F2
Pathway figure: Macrophage migration inhibitory factor family proteins are multitasking cytokines in tissue injury
